Caption: Biosynthetic pathway of tryptamine from [1,6-13C]Glc 6-phosphate via the shikimate pathway. Dots, Positions of 13C arising from [1-13C]Glc. ANTH, Anthranilate; CHA, chorismic acid; CPDP, 1-(o-carboxyphenylamino)-1-deoxyribulose 5-phosphate; Ery4P, erythrose 4-phosphate; G3P, glyceraldehyde 3-phosphate; INGP, indole-3-glycerol phosphate; PEP, phosphoenolpyruvate; PRA, 5-phosphoribosylanthranilate; SHK, shikimic acid; Rib-5P-1PP, 5-phospho-Rib-1-pyrophosphate.
Paper: Biosynthesis of Camptothecin. In Silico and in Vivo Tracer Study from [1-13C]Glucose. Yasuyo Yamazaki, et al. Plant Physiol. 2004 Jan;134(1):161-170. PMC316296, F4
Pathway figure: Biosynthetic pathway of tryptamine from [1,6-13C]Glc 6-phosphate via the shikimate pathway
